Target: MDFIC
Organism: Homo sapiens
Identifier: Q9P1T7
Protein name: MyoD family inhibitor domain-containing protein

Regulation collected from pathway and interaction resources:
AR (Androgen receptor) regulates transcription of MDFIC [HTRIdb; PMID 20610535]
FOXP3 (Forkhead box protein P3) regulates transcription of MDFIC [HTRIdb; PMID 20554955]

Intercellular roles and location: ecm, intracellular, secreted